Targeting Autophagy in Cancer
Targeting Autophagy in Cancer. Jean M. Mulcahy Levy, et al. Nat Rev Cancer. ;17(9):528-542. PMC5975367, F3

Pre-clinical and clinical models have indicated that the tumor microenvironment, for example pancreatic stellate cells in the case of pancreatic cancer, p53 status, RAS family status, activation of JAK–STAT and PI3K signaling may all play roles in the determination of autophagy dependence within cancer cells, both in vitro and in patients. These pathways have all been shown to affect autophagy either positively or negatively and many participate in cross-pathway signaling. Signaling through p53 can both promote and inhibit autophagy and may interact with other proteins activated by mutations to enhance autophagy dependence, especially in pancreatic cancer. Activation of EGFR via amplification or mutation leads to the downstream up-regulation of the PI3K-AKT-mTOR pathway as well as activation of STAT3 and the RAS pathway. Although autophagy inhibition can occur through mTOR activation, these downstream effects collectively result in stimulation of autophagy and an increase in autophagy dependence. Mutations or alterations in the RAS family (specifically KRAS) have been shown to promote autophagy, enhancing tumor growth and therapy resistance. Specific mutations in RAF such as BRAFV600E promote autophagy dependence in multiple tumors including central nervous system (CNS) tumors and melanoma. Finally, autophagy regulation of JAK-STAT signaling through IL-6 has been identified as a mechanism of autophagy dependence in breast cancer. All of these pathways are complex and interact on multiple levels. Identification of tumors with these pathways and as of yet to be identified pathways will provide methods of detection of autophagy dependent tumors.

Candidate Homo sapiens genes, from OCR of the figure and alias matching: EGF, EGFR, MDM2, PTEN, ATM, STAT3, MTOR, JUN
